Protein farnesyltransferase/geranylgeranyltransferase type-1 subunit alpha (RAM2, YKL019W, UniProt P29703); also called CAAX farnesyltransferase subunit alpha, FTase-alpha, Ras proteins prenyltransferase subunit alpha, Type I protein geranyl-geranyltransferase subunit alpha, GGTase-I-alpha

Organism: Saccharomyces cerevisiae S288C
EC: 2.5.1.58, 2.5.1.59
General function: Involved in protein prenyltransferase activity
Specific function: Catalyzes the transfer of a farnesyl or geranyl-geranyl moiety from farnesyl or geranyl-geranyl pyrophosphate to a cysteine at the fourth position from the C-terminus of several proteins having the C-terminal sequence Cys-aliphatic-aliphatic-X. The alpha subunit is thought to participate in a stable complex with the substrate. The beta subunit binds the peptide substrate

Metabolites:
Pyrophosphate; Farnesyl pyrophosphate; 2-trans,6-trans,10-trans-geranylgeranyl diphosphate; geranylgeranyl diphosphate

Gene Ontology:
Function: transferase activity, transferring alkyl or aryl (other than methyl) groups; prenyltransferase activity; protein prenyltransferase activity; catalytic activity; transferase activity
Process: protein amino acid lipidation; protein prenylation; protein amino acid prenylation; metabolic process; macromolecule metabolic process; macromolecule modification; protein modification process

References:
PMID 1763050, PMID 8196765, PMID 8203154, PMID 14562106